EC 3.4.24.B12: ADAMTS5 endopeptidase (BRENDA) (part 4 of 4)
Reaction: proteolytic degradation of proteins

Protein in Mus musculus: Adamts5 (Q9R001) (precursor) [Boeckmann 2003]; studied in [Stanton 2005, Bondeson 2008, Fosang 2008, Ilic 2007, Hopper 2009, Chia 2009, Botter 2009, Malfait 2010, Hattori 2011, Groma 2011, Didangelos 2012]; Adamts5 (Q9R001) [McCulloch 2009]; Adamts5 (Q9R001) (no enzyme activity in TS-5 deficient mice) [Rogerson 2008]; Adamts15 (P59384) [McMahon 2016]
Natural substrates and products in Mus musculus: proteins + H2O -> peptides [Boeckmann 2003]; versican + H2O -> ? (expression of Adamts5 during neuromuscular development and in smooth muscle cells coincides with the broadly distributed proteoglycan versican, an ADAMTS5 substrate) [McCulloch 2009]; aggrecan + H2O -> ? [McMahon 2016]; versican + H2O -> ? [McMahon 2016]
Substrates and products in Mus musculus: aggrecan + H2O -> ? [Stanton 2005, Fosang 2008, Ilic 2007]; aggrecan + H2O -> ? (cleavage at Glu373-Ala374 bond) [Bondeson 2008]; aggrecan + H2O -> ? (40 microg) [Rogerson 2008]; versican + H2O -> ? (cleaves versican at Glu441-Ala442 within the glycosaminoglycan beta region of versican V1) [Hattori 2011]; matrilin-4 + H2O -> ? (matrilin-4 is specifically cleaved by ADAMTS-5) [Groma 2011]; aggrecan + H2O -> fragment 74ALGS + ? [Didangelos 2012]; brevican + H2O + H2O -> ? [Didangelos 2012]; versican + H2O + H2O -> fragment DPEAAE441 + ? [Didangelos 2012]
Activators (+) in Mus musculus: ADAMTS5 expression is not stimulated by interleukin-1, tumor necrosis factor alpha, oncostatin M or transforming growth factor beta [Bondeson 2008]; interleukin-1alpha (increased transcription in the presence of interleukin-1alpha) [Fosang 2008]; retinoate (increased transcription in the presence of retinoate) [Fosang 2008]; little effect from interleukin-1alpha and retinoate on aggrecanase activity [Ilic 2007]; interleukin-1alpha (increase of ADAMTS-5 in wild-type mice) [Rogerson 2008]; retinoic acid [Rogerson 2008]
Inhibitors (-) in Mus musculus: alpha2-Macroglobulin [Fosang 2008]; TIMP-1, TIMP-2 and TIMP-4 do not inhibit ADAMTS-5 [Fosang 2008]; TIMP-3 (potent inhibitor) [Fosang 2008]; (R)-2-(4'-((4-(4-fluorobenzoyl)phenoxy)methyl)biphenyl-4-ylsulfonamido)-3-methylbutanoic acid [Hopper 2009]; (R)-2-(4'-((4-(cyclohexanecarbonyl)phenoxy)methyl)biphenyl-4-ylsulfonamido)-3-methylbutanoic acid [Hopper 2009]; (R)-2-(4'-((4-isobutyrylphenoxy)methyl)biphenyl-4-ylsulfonamido)-3-methylbutanoic acid [Hopper 2009]; (R)-3-methyl-2-(4'-((5-oxo-5,6,7,8-tetrahydronaphthalen-2-yloxy)methyl)biphenyl-4-ylsulfonamido)butanoic acid [Hopper 2009]
IC50 in Mus musculus: 0.0026 mM for (R)-2-(4'-((4-(cyclohexanecarbonyl)phenoxy)methyl)biphenyl-4-ylsulfonamido)-3-methylbutanoic acid [Hopper 2009]; 0.0066 mM for (R)-3-methyl-2-(4'-((5-oxo-5,6,7,8-tetrahydronaphthalen-2-yloxy)methyl)biphenyl-4-ylsulfonamido)butanoic acid [Hopper 2009]; 0.0084 mM for (R)-2-(4'-((4-isobutyrylphenoxy)methyl)biphenyl-4-ylsulfonamido)-3-methylbutanoic acid [Hopper 2009]
Function in Mus musculus: malfunction (ADAMTS5-/- mice have significantly less cartilage damage than wild-type after induction of osteoarthritis through surgical instability) [Botter 2009]; malfunction (ADAMTS-5 deficient mice do not develop mechanical allodynia associated with osteoarthritis following medial meniscal destabilization) [Malfait 2010]; malfunction (ADAMTS5 deficient mice have reduced versican proteolysis, increased pericellular matrix, altered cell shape, enhanced alpha-smooth muscle actin expression and increased contractility within three dimensional collagen gels) [Hattori 2011]; physiological function (ADAMTS5 maintains optimal versican content and pericellular matrix volume by continually trimming versican in hyaluronan-versican aggregates) [Hattori 2011]; physiological function (in the growth plate ADAMTS-5 has a physiological function in the intracellular processing of matrilins and potentially of other extracellular matrix proteins) [Groma 2011]; physiological function (ADAMTS-5 is markedly reduced in atherosclerotic aortas of apolipoprotein E-null mice. The reduction of ADAMTS-5 is accompanied by accumulation of biglycan and versican, the major lipoprotein-binding proteoglycans, in atherosclerosis. ADAMTS-5 activity induced the release of ADAMTS-specific versican and aggrecan fragments as well as biglycan and link protein from the aortic wall. Fibroblast growth factor 2 inhibits ADAMTS-5 expression in isolated aortic smooth muscle cells and blocked the spontaneous release of ADAMTS-generated versican and aggrecan fragments from aortic explants. In aortas of ADAMTS-5-deficient mice, ADAMTS-specific versican neoepitopes are not detectable. Biglycan levels are increased. ADAMTS-5 proteolytic activity reduces the low density lipoprotein binding ability of biglycan and releases low density lipoprotein from human aortic lesions) [Didangelos 2012]; malfunction (influenza virus infection of enzyme-deficient mice results in delayed virus clearance, compromised T cell migration and immunity and accumulation of versican. Enzyme-deficient mice exhibit increased weight loss and delayed influenza virus clearance following infection) [McMahon 2016]; physiological function (the enzyme is a critical regulator of virus-specific T cell immunity. Its enzymatic activity plays a key role in the development of influenza-specific immunity. The enzyme cleaves large proteoglycans such as aggrecan, leading to the destruction of cartilage and osteoarthritis) [McMahon 2016]
Expression in Mus musculus: up-regulated (Adamts5 mRNA is superinduced in Fgf2/ mice compared with Fgf2+/+ (fibroblast growth factor 2) mice 2 weeks following surgical destabilization of the medial meniscus) [Chia 2009]; down-regulated (fibroblast growth factor 2 inhibits ADAMTS-5 expression in isolated aortic smooth muscle cells and blocks the spontaneous release of ADAMTS-generated versican and aggrecan fragments from aortic explants) [Didangelos 2012]
Localisation in Mus musculus: Golgi apparatus (late Golgi vesicles) [Groma 2011]
Source tissue in Mus musculus: cartilage [Stanton 2005, Bondeson 2008, Fosang 2008, Ilic 2007, Rogerson 2008, Chia 2009]; chondrocyte [Bondeson 2008, Fosang 2008, Ilic 2007, Groma 2011]; arterial smooth muscle cell (constitutive Adamts5 expression in adult tissue) [McCulloch 2009]; dorsal root ganglion (constitutive Adamts5 expression in adult tissue) [McCulloch 2009]; embryo (embryonic expression is scarce prior to 11.5 days of gestation (E11.5) and noted only in the floor plate of the developing brain at E9.5. After E11.5 there is continued expression in brain, especially in the choroid plexus, peripheral nerves, dorsal root ganglia, cranial nerve ganglia, spinal and cranial nerves, and neural plexuses of the gut. In addition to nerves, developing limbs have Adamts5 expression in skeletal muscle (from E13.5), tendons (from E16.5), and inter-digital mesenchyme of the developing autopod (E13.515.5)) [McCulloch 2009]; glomerular mesangial cell (in the kidney, constitutive Adamts5 expression in adult tissue) [McCulloch 2009]; mesothelium (lining the peritoneal, pericardial and pleural cavities, constitutive Adamts5 expression in adult tissue) [McCulloch 2009]; Schwann cell (of the peripheral and autonomic nervous system, constitutive Adamts5 expression in adult tissue) [McCulloch 2009]; smooth muscle cell (in bronchi and pancreatic ducts, constitutive Adamts5 expression in adult tissue. Expression of Adamts5 during neuromuscular development and in smooth muscle cells coincides with the broadly distributed proteoglycan versican, an ADAMTS5 substrate) [McCulloch 2009]; femur [Rogerson 2008]; dermal fibroblast (strong expression) [Hattori 2011]; skin [Hattori 2011]; aorta [Didangelos 2012]; alveolar macrophage [McMahon 2016]; B cell [McMahon 2016]; culture condition:CD4+ cell [McMahon 2016]; culture condition:CD8+ cell [McMahon 2016]; dendritic cell [McMahon 2016]; interstitial macrophage [McMahon 2016]
Variants in Mus musculus: no enzyme activity in TS-5 deficient mice [Rogerson 2008]
Cloning in Mus musculus: expressed in CHO cells [Fosang 2008]
Application in Mus musculus: medicine (therapeutic target in osteoarthritis) [Bondeson 2008]; medicine (stop progression of cartilage degradation in osteoarthritis by prevention of aggrecan cleavage via inhibition of aggrecanase) [Hopper 2009]
Names used in Mus musculus: a disintegrin and metalloproteinase with thrombospondin motifs 5 [Boeckmann 2003]; ADAM-TS 5 [Boeckmann 2003]; ADAM-TS5 [Boeckmann 2003]; ADMP-2 [Boeckmann 2003]; aggrecanase-2 [Boeckmann 2003, Bondeson 2008, Fosang 2008]; implantin [Boeckmann 2003]; M12.225 (Merops-ID) [Boeckmann 2003]; ADAMTS5 (a disintegrin and metalloproteinase with thrombospondin motifs-5) [Stanton 2005]; ADAMTS5 [Bondeson 2008, McCulloch 2009, Hattori 2011, McMahon 2016]; a disintegrin and metalloproteinase with thrombospondin motifs-5 [Fosang 2008, Groma 2011]; ADAMTS-5 [Fosang 2008, Ilic 2007, Rogerson 2008, Hopper 2009, Chia 2009, Malfait 2010, Groma 2011]; Agg-2 [Hopper 2009]; aggrecanase- [Hopper 2009]; a disintegrin-like and metalloproteinase with thrombospondin-1 motifs 5 [McMahon 2016]

Protein in Bos taurus: ADAMTS5 (Q9TT92) (fragment) [Boeckmann 2003]; ADAMTS5 (Q9TT92) [Vankemmelbeke 2001]; studied in [Tang 2001, Fosang 2008, Lee 2009, Ariyoshi 2012]
Natural substrates and products in Bos taurus: proteins + H2O -> peptides [Boeckmann 2003, Vankemmelbeke 2001, Tang 2001]; aggrecan + H2O -> ? (enzyme may play a role in cartilage breakdown) [Vankemmelbeke 2001]; aggrecan + H2O -> 2 aggrecan fragment (cleavage site is Glu373-Ala374, reaction is relevant to cartilage degeneration in inflammatory joint diseases) [Tang 2001]
Substrates and products in Bos taurus: aggrecan + H2O -> ? (substrate from cartilage, N-terminal cleavage sites between glutamate and small uncharged aliphatic amino acids in nonglycosylated regions of the aggregan core protein: the interglobular domain E373-A, and within the chondroitinsulfate 2 attachment region E1666-G, E1771-A, and E1871-L) [Vankemmelbeke 2001]; interaction with sulfated glucosaminglycan may be very important for the localization and activity of the enzyme [Vankemmelbeke 2001]; aggrecan + H2O -> 2 aggrecan fragment (cleavage site is Glu373-Ala374) [Tang 2001]; aggrecan + H2O -> ? [Fosang 2008]
Activators (+) in Bos taurus: interleukin-1alpha (increased transcription in the presence of interleukin-1alpha) [Fosang 2008]; interleukin-1beta (increased transcription in the presence of interleukin-1beta) [Fosang 2008]; tissue necrosis factor alpha (increased transcription in the presence of tissue necrosis factor alpha) [Fosang 2008]
Inhibitors (-) in Bos taurus: heparin [Vankemmelbeke 2001]; alpha2-Macroglobulin [Fosang 2008]; TIMP-1, TIMP-2 and TIMP-4 do not inhibit ADAMTS-5 [Fosang 2008]; TIMP-3 (potent inhibitor) [Fosang 2008]
Function in Bos taurus: physiological function disruptive changes in chondrocyte-matrix interactions by hyaluran oligosaccharides induce matrix degradation and elevate aggrecanases ADAMTS4, ADAMTS5 via the activation of the NF-kappaB signaling pathway [Ariyoshi 2012]
Expression in Bos taurus: up-regulated (ADAMTS5 protein within cartilage increases following injury and with coculture) [Lee 2009]; disruption of chondrocyte hyaluran receptor CD44-hyaluran interactions with hyaluran oligosaccharides induces the transcription of endopeptidases ADAMTS-4 and ADAMTS-5 in a time- and dose-dependent manner (up-regulated) [Ariyoshi 2012]
Localisation in Bos taurus: extracellular [Vankemmelbeke 2001, Tang 2001]
Source tissue in Bos taurus: synovial membrane [Vankemmelbeke 2001]; synovium [Vankemmelbeke 2001]; cartilage (nasal) [Tang 2001]; placenta (gene expression) [Tang 2001]; cartilage [Fosang 2008, Lee 2009, Ariyoshi 2012]; chondrocyte [Fosang 2008, Ariyoshi 2012]
Post-translational modification in Bos taurus: proteolytic modification (cleavage by furin) [Vankemmelbeke 2001]
Subunits in Bos taurus: x * 60000, SDS-PAGE [Vankemmelbeke 2001]
Molecular weight in Bos taurus: 60000 Da (x * 60000, SDS-PAGE) [Vankemmelbeke 2001]
Temperature optimum in Bos taurus: 37 °C (assay at) [Vankemmelbeke 2001]
Cloning in Bos taurus: expression in Drosophila S2 cells [Tang 2001]
Names used in Bos taurus: a disintegrin and metalloproteinase with thrombospondin motifs 5 [Boeckmann 2003, Tang 2001]; ADAM-TS 5 [Boeckmann 2003]; ADAM-TS11 [Boeckmann 2003]; ADAM-TS5 [Boeckmann 2003]; ADMP-2 [Boeckmann 2003]; aggrecanase-2 [Boeckmann 2003, Vankemmelbeke 2001, Tang 2001, Fosang 2008, Lee 2009]; M12.225 (Merops-ID) [Boeckmann 2003, Vankemmelbeke 2001, Tang 2001]; ADAMTS-5 [Vankemmelbeke 2001, Fosang 2008]; ADAMTS11 [Tang 2001]; ADAMTS5 [Tang 2001, Lee 2009]; implantin [Tang 2001]; a disintegrin and metalloproteinase with thrombospondin motifs-5 [Fosang 2008]

Protein in Sus scrofa: studied in [Cudic 2009]
Substrates and products in Sus scrofa: C6-(Gly-Pro-Hyp-Pro-Hyp-Gly)2-Gly-Pro-Hyp-Gly-Thr-Lys(Mca)-Gly-Glu-Leu-Glu-Gly-Arg-Gly-Thr-Lys(Dnp)-Gly-Ile-Ser-(Gly-Pro-Hyp-Pro-Hyp-Gly)2-Gly-Pro-Hyp-NH2 + H2O -> ? [Cudic 2009]; Lys(7-methoxycoumarin-4-yl)-Lys-Gln-Glu-Phe-Arg-Gly-Gln-Thr-Lys(Dnp)-NH2 + H2O -> ? [Cudic 2009]; Lys(carboxyfluorescein)-Asp-Val-Gln-Glu-Phe-Arg-Gly-Val-Thr-Ala-Val-Ile-Arg-Lys(tetramethylrhodamine)-Lys-Gly-Lys-NH2 + H2O -> ? [Cudic 2009]
Inhibitors (-) in Sus scrofa: (E)-4-[2-(3,5-dihydroxyphenyl)ethenyl]1,2-benzenediol (i.e. piceatannol) [Cudic 2009]; pyrogallol [Cudic 2009]
Ki in Sus scrofa: 0.0012 mM for (E)-4-[2-(3,5-dihydroxyphenyl)ethenyl]1,2-benzenediol (pH 7.5, 37°C, substrate: C6-(Gly-Pro-Hyp-Pro-Hyp-Gly)2-Gly-Pro-Hyp-Gly-Thr-Lys(7-methoxycoumarin-4-yl)-Gly-GluLeuGluGly-ArgGly-Thr-Lys(Dnp)-Gly-Ile-Ser-(Gly-Pro-Hyp-Pro-Hyp-Gly)2-Gly-Pro-Hyp-NH2) [Cudic 2009]; 0.00363 mM for pyrogallol (pH 7.5, 37°C, substrate: C6-(Gly-Pro-Hyp-Pro-Hyp-Gly)2-Gly-Pro-Hyp-Gly-Thr-Lys(7-methoxycoumarin-4-yl)-Gly-GluLeuGluGly-ArgGly-Thr-Lys(Dnp)-Gly-Ile-Ser-(Gly-Pro-Hyp-Pro-Hyp-Gly)2-Gly-Pro-Hyp-NH2) [Cudic 2009]; 0.0111 mM for (E)-4-[2-(3,5-dihydroxyphenyl)ethenyl]1,2-benzenediol (pH 7.5, 37°C, substrate: pH 7.5, 37°C, substrate: Lys(7-methoxycoumarin-4-yl)-Lys-Gln-Glu-Phe-Arg-Gly-Gln-Thr-Lys(Dnp)-NH2) [Cudic 2009]; 0.037 mM for pyrogallol (pH 7.5, 37°C, substrate: Lys(7-methoxycoumarin-4-yl)-Lys-Gln-Glu-Phe-Arg-Gly-Gln-Thr-Lys(Dnp)-NH2) [Cudic 2009]
Names used in Sus scrofa: ADAMTS-5 [Cudic 2009]; aggrecanase-2 [Cudic 2009]

Protein in Danio rerio: studied in [Dancevic 2018]
Metals and ions in Danio rerio: Zn2+ (dependent on) [Dancevic 2018]
Function in Danio rerio: malfunction (skeletal muscle formation is disrupted in enzyme-deficient embryos) [Dancevic 2018]; physiological function (the enzyme also plays an important non-enzymatic role in regulating the Sonic Hedgehog pathway during embryogenesis that impacts on muscle development) [Dancevic 2018]
Source tissue in Danio rerio: embryo [Dancevic 2018]; forebrain [Dancevic 2018]; mesendoderm [Dancevic 2018]; neural tube [Dancevic 2018]
Subunits in Danio rerio: x * 120000, SDS-PAGE [Dancevic 2018]
Names used in Danio rerio: a disintegrin and metalloproteinase with thrombospondin-1 motifs 5 [Dancevic 2018]; ADAMTS5 [Dancevic 2018]

Protein in Rattus norvegicus: Adamts5 (Q6TY19) [Wang 2008]
Inhibitors (-) in Rattus norvegicus: interleukin-1beta (lower mRNA level of aggrecan) [Wang 2008]
Source tissue in Rattus norvegicus: chondrocyte [Wang 2008]
Names used in Rattus norvegicus: ADAMTS-5 [Wang 2008]; aggrecanase-2 [Wang 2008]

Protein in Oryctolagus cuniculus: studied in [Seki 2009]
Application in Oryctolagus cuniculus: medicine (a single injection of ADAMTS5 siRNA induces the suppression of degradation in nucleus pulposus tissues) [Seki 2009]
Names used in Oryctolagus cuniculus: ADAMTS5 [Seki 2009]

References:
[Boeckmann 2003] Boeckmann, B.; Bairoch, A.; Apweiler, R.; Blatter, M.C.; Estreicher, A.; Gasteiger, E.; Martin M.J.; Michoud, K.; O'Donovan, C.; Phan, I.; Pilbout, S.; Schneider, M. The SWISS-PROT protein knowledgebase and its supplement TrEMBL (2003), Nucleic Acids Res., 31, 365-370.
[Vankemmelbeke 2001] Vankemmelbeke, M.N.; Holen, I.; Wilson, A.G.; Ilic, M.Z.; Handley, C.J.; Kelner, G.S.; Clark, M.; Liu, C.; Maki, R.A.; Burnett, D.; Buttle, D.J. Expression and activity of ADAMTS-5 in synovium (2001), Eur. J. Biochem., 268, 1259-1268.
[Tang 2001] Tang, B.L. ADAMTS: a novel family of extracellular matrix proteases (2001), Int. J. Biochem. Cell Biol., 33, 33-44.
[Stanton 2005] Stanton, H.; Rogerson, F.M.; East, C.J.; Golub, S.B.; Lawlor, K.E.; Meeker, C.T.; Little, C.B.; Last, K.; Farmer, P.J.; Campbell, I.K.; Fourie, A.M.; Fosang, A.J. ADAMTS5 is the major aggrecanase in mouse cartilage in vivo and in vitro (2005), Nature, 434, 648-652.
[Bondeson 2008] Bondeson, J.; Wainwright, S.; Hughes, C.; Caterson, B. The regulation of the ADAMTS4 and ADAMTS5 aggrecanases in osteoarthritis: a review (2008), Clin. Exp. Rheumatol., 26, 139-145.
[Fosang 2008] Fosang, A.J.; Rogerson, F.M.; East, C.J.; Stanton, H. ADAMTS-5: the story so far (2008), Eur. Cell Mater., 15, 11-26.
[Ilic 2007] Ilic, M.Z.; East, C.J.; Rogerson, F.M.; Fosang, A.J.; Handley, C.J. Distinguishing aggrecan loss from aggrecan proteolysis in ADAMTS-4 and ADAMTS-5 single and double deficient mice (2007), J. Biol. Chem., 282, 37420-37428.
[McCulloch 2009] McCulloch, D.R.; Goff, C.L.; Bhatt, S.; Dixon, L.J.; Sandy, J.D.; Apte, S.S. Adamts5, the gene encoding a proteoglycan-degrading metalloprotease, is expressed by specific cell lineages during mouse embryonic development and in adult tissues (2009), Gene Expr. Patterns, 9, 314-323.
[Wang 2008] Wang, Z.H.; Yang, Z.Q.; He, X.J.; Wang, L.; Li, L.X.; Tu, J.B. Effects of RNAi-mediated inhibition of aggrecanase-1 and aggrecanase-2 on rat costochondral chondrocytes in vitro (2008), Acta Pharmacol. Sin., 29, 1215-1226.
[Rogerson 2008] Rogerson, F.M.; Stanton, H.; East, C.J.; Golub, S.B.; Tutolo, L.; Farmer, P.J.; Fosang, A.J. Evidence of a novel aggrecan-degrading activity in cartilage: Studies of mice deficient in both ADAMTS-4 and ADAMTS-5 (2008), Arthritis Rheum., 58, 1664-1673.
[Hopper 2009] Hopper, D.W.; Vera, M.D.; How, D.; Sabatini, J.; Xiang, J.S.; Ipek, M.; Thomason, J.; Hu, Y.; Feyfant, E.; Wang, Q.; Georgiadis, K.E.; Reifenberg, E.; Sheldon, R.T.; Keohan, C.C.; Majumdar, M.K.; Morris, E.A.; Skotnicki, J.; Sum, P.E. Synthesis and biological evaluation of ((4-keto)-phenoxy)methyl biphenyl-4-sulfonamides: a class of potent aggrecanase-1 inhibitors (2009), Bioorg. Med. Chem. Lett., 19, 2487-2491.
[Lee 2009] Lee, J.H.; Fitzgerald, J.B.; DiMicco, M.A.; Cheng, D.M.; Flannery, C.R.; Sandy, J.D.; Plaas, A.H.; Grodzinsky, A.J. Co-culture of mechanically injured cartilage with joint capsule tissue alters chondrocyte expression patterns and increases ADAMTS5 production (2009), Arch. Biochem. Biophys., 489, 118-126.
[Seki 2009] Seki, S.; Asanuma-Abe, Y.; Masuda, K.; Kawaguchi, Y.; Asanuma, K.; Muehleman, C.; Iwai, A.; Kimura, T. Effect of small interference RNA (siRNA) for ADAMTS5 on intervertebral disc degeneration in the rabbit anular needle-puncture model (2009), Arthritis Res. Ther., 11, R166.
[Chia 2009] Chia, S.L.; Sawaji, Y.; Burleigh, A.; McLean, C.; Inglis, J.; Saklatvala, J.; Vincent, T. Fibroblast growth factor 2 is an intrinsic chondroprotective agent that suppresses ADAMTS-5 and delays cartilage degradation in murine osteoarthritis (2009), Arthritis Rheum., 60, 2019-2027.
[Cudic 2009] Cudic, M.; Burstein, G.D.; Fields, G.B.; Lauer-Fields, J. Analysis of flavonoid-based pharmacophores that inhibit aggrecanases (ADAMTS-4 and ADAMTS-5) and matrix metalloproteinases through the use of topologically constrained peptide substrates (2009), Chem. Biol. Drug Des., 74, 473-482.
[Botter 2009] Botter, S.; Glasson, S.; Hopkins, B.; Clockaerts, S.; Weinans, H.; van Leeuwen, J.; van Osch, G. ADAMTS5-/- mice have less subchondral bone changes after induction of osteoarthritis through surgical instability: implications for a link between cartilage and subchondral bone changes (2009), Osteoarthritis Cartilage, 17, 636-645.
[Malfait 2010] Malfait, A.M.; Ritchie, J.; Gil, A.S.; Austin, J.S.; Hartke, J.; Qin, W.; Tortorella, M.D.; Mogil, J.S. ADAMTS-5 deficient mice do not develop mechanical allodynia associated with osteoarthritis following medial meniscal destabilization (2010), Osteoarthritis Cartilage, 18, 572-580.
[Hattori 2011] Hattori, N.; Carrino, D.A.; Lauer, M.E.; Vasanji, A.; Wylie, J.D.; Nelson, C.M.; Apte, S.S. Pericellular versican regulates the fibroblast-myofibroblast transition: a role for ADAMTS5 protease-mediated proteolysis (2011), J. Biol. Chem., 286, 34298-34310.
[Groma 2011] Groma, G.; Grskovic, I.; Schael, S.; Ehlen, H.W.; Wagener, R.; Fosang, A.; Aszodi, A.; Paulsson, M.; Brachvogel, B.; Zaucke, F. Matrilin-4 is processed by ADAMTS-5 in late Golgi vesicles present in growth plate chondrocytes of defined differentiation state (2011), Matrix Biol., 30, 275-280.
[Ariyoshi 2012] Ariyoshi, W.; Takahashi, N.; Hida, D.; Knudson, C.; Knudson, W. Mechanisms involved in enhancement of the expression and function of aggrecanases by hyaluronan oligosaccharides (2012), Arthritis Rheumatol., 64, 187-197.
[Didangelos 2012] Didangelos, A.; Mayr, U.; Monaco, C.; Mayr, M. Novel role of ADAMTS-5 protein in proteoglycan turnover and lipoprotein retention in atherosclerosis (2012), J. Biol. Chem., 287, 19341-19345.
[Dancevic 2018] Dancevic, C.M.; Gibert, Y.; Berger, J.; Smith, A.D.; Liongue, C.; Stupka, N.; Ward, A.C.; McCulloch, D.R. The ADAMTS5 metzincin regulates zebrafish somite differentiation (2018), Int. J. Mol. Sci., 19, E766 .
[McMahon 2016] McMahon, M.; Ye, S.; Izzard, L.; Dlugolenski, D.; Tripp, R.A.; Bean, A.G.; McCulloch, D.R.; Stambas, J. ADAMTS5 is a critical regulator of virus-specific T cell immunity (2016), PLoS Biol., 14, e1002580 .